MBNL3: innate immunity interactions
Curated in InnateDB. Organism: Homo sapiens.

Phosphorylation of MBNL3 by SRPK1 (phosphorylation reaction; SRPK1 as enzyme, MBNL3 as enzyme target). protein kinase assay, PMID 23602568